A lipid-related gene of Mus musculus (LIPID MAPS Proteome Database).

EC Number: 5.4.99.2
Catalytic Activity: (R)-methylmalonyl-CoA = succinyl-CoA.
Cofactor: Name=adenosylcob(III)alamin; Xref=ChEBI:CHEBI:18408;
Function: Involved in the degradation of several amino acids, odd- chain fatty acids and cholesterol via propionyl-CoA to the tricarboxylic acid cycle. {ECO:0000250}.
Similarity: Belongs to the methylmalonyl-CoA mutase family. {ECO:0000305}.
Similarity: Contains 1 B12-binding domain. {ECO:0000255 PROSITE- ProRule:PRU00666}.
Subcellular Location: Mitochondrion matrix.
Subunit: Homodimer.
KEGG pathways: Carbon metabolism; Glyoxylate and dicarboxylate metabolism
BioCyc pathways: isoleucine degradation
GO function: cobalamin binding (IEA); metal ion binding (IEA); methylmalonyl-CoA mutase activity (IDA); modified amino acid binding (IEA)
GO process: homocysteine metabolic process (IEA); post-embryonic development (IMP)
GO component: mitochondrion (IDA)
Domains: Cobalamin (vitamin B12)-binding domain; Cobalamin (vitamin B12)-dependent enzyme, catalytic; Cobalamin (vitamin B12)-dependent enzyme, catalytic subdomain; Methylmalonyl-CoA mutase, C-terminal; Methylmalonyl-CoA mutase, alpha chain, catalytic; Methylmalonyl-CoA mutase, alpha/beta chain, catalytic

This is Mut, methylmalonyl-Coenzyme A mutase (Mus musculus).